A human disease entry

Name of this disease: Pituitary TSH hypersecretion
KEGG disease H01701
Also called: Syndrome of inappropriate secretion of TSH (SITSH)
Category: Endocrine and metabolic disease

Pituitary TSH hypersecretion is disease of the anterior portion of the pituitary resulting in hypersecretion of thyroid stimulating hormone (TSH). It includes two forms of central hyperthyroidism, i.e. TSH-secreting pituitary adenoma (TSHoma) and resistance to thyroid hormone action (RTH). The incidence of hyperthyroidism due to a TSHoma is extremely low, 1-2% of all cases of hyperthyroidism. Most of the tumors are macroadenomas usually presenting with symptoms such as headache and/or visual field impairment while the symptoms of hyperthyroidism seem to be milder compared with those caused by primary hyperthyroidism. First-line treatment of TSHoma is pituitary adenomectomy followed by irradiation in the case of surgical failure. However, medical treatment with somatostatin analogs, such as octreotide and lanreotide, are effective in reducing TSH secretion.

Classification
- Human diseases in ICD-11 classification > 05 Endocrine, nutritional or metabolic diseases > Endocrine diseases > Disorders of the pituitary hormone system > 5A60  Hyperfunction of pituitary gland

Comment
- See also H00249 Thyroid hormone resistance syndrome, H01102 Pituitary adenomas, and H01645 Hyperthyroidism.

Cross-references
- ICD-11: 5A60.Y
- MeSH: D006964

References
- Beck-Peccoz P et al. Thyrotropin-Secreting Pituitary Adenomas Endotext (2000)
- Tong A et al. Hyperthyroidism caused by an ectopic thyrotropin-secreting tumor of the nasopharynx: a case report and review of the literature. Thyroid 23:1172-7 (2013) doi:10.1089/thy.2012.0574
- Mousiolis AC et al. Somatostatin Analogue Treatment of a TSH-Secreting Adenoma Presenting With Accelerated Bone Metabolism and a Pericardial Effusion: A Case Report. Medicine (Baltimore) 95:e2358 (2016) doi:10.1097/MD.0000000000002358
- Beck-Peccoz P et al. 2013 European thyroid association guidelines for the diagnosis and treatment of thyrotropin-secreting pituitary tumors. Eur Thyroid J 2:76-82 (2013) doi:10.1159/000351007
